MNXR155926: DM ind56qn

Reaction: indole-5,6-quinone (MNXM5183) [side 1] = indole-5,6-quinone (MNXM5183) [side 2]
Mass and charge balanced. Transport between compartments.
Compounds:
- indole-5,6-quinone (MNXM5183; chebi:27406), C8H5NO2, charge 0, SMILES O=C1C=C2C=CNC2=CC1=O

The same reaction in each source database:
- BiGG DM_ind56qn_c (DM ind56qn): Indole-5,6-Quinone [model boundary] = Indole-5,6-Quinone [cytosol]
